Gap-filling DNA repair synthesis and ligation in GG-NER

Organism: Homo sapiens
Source: Reactome R-HSA-5696397; GO: nucleotide-excision repair, DNA gap filling (GO:0006297)

Global genome nucleotide excision repair (GG-NER) is completed by DNA repair synthesis that fills the single stranded gap created after dual incision of the damaged DNA strand and excision of the ~27-30 bases long oligonucleotide that contains the lesion. DNA synthesis is performed by DNA polymerases epsilon or delta, or the Y family DNA polymerase kappa (POLK), which are loaded to the repair site after 5' incision (Staresincic et al. 2009, Ogi et al. 2010). DNA ligases LIG1 or LIG3 ligate the newly synthesized stretch of oligonucleotides to the incised DNA strand (Arakawa et al. 2012, Paul-Konietzko et al. 2015).
References, PMID: 26131740, 22127868, 19279666, 20227374

Part of: Global Genome Nucleotide Excision Repair (GG-NER)

Steps in order:

1. Repair DNA synthesis of ~27-30 bases long patch by POLD, POLE or POLK in GG-NER
Reaction: (PCNA:POLD,POLE), (MonoUb:K164-PCNA:POLK):RPA:RFC:Incised DNA without lesion + dNTP → PPi + (PCNA:POLD,POLE), (MonoUb:K164-PCNA:POLK):RPA:RFC:SSB-dsDNA
Takes place in: nucleoplasm
Catalysed by: (PCNA:POLD,POLE), (MonoUb:K164-PCNA:POLK):RPA:RFC:Incised DNA without lesion, DNA-directed DNA polymerase activity (active unit: POLD,POLE) (EC 2.7.7.7)
In global genome nucleotide excision repair (GG-NER), as well as transcription-coupled nucleotide excision repair (TC-NER), the DNA synthesis complex consisting of PCNA, RPA, RFC and polymerase delta (POLD) or epsilon (POLE) complexes performs DNA repair synthesis after the damaged DNA strand is incised 5' to the lesion by the endonuclease complex ERCC1:ERCC4 (ERCC1:XPF) and 3' to the lesion by the endonuclease XPG (ERCC5). Depending on damage-induced PCNA monoubiquitination, DNA polymerase kappa (POLK) is also involved in gap-filling DNA synthesis during nucleotide excision repair (NER) (Balajee et al. 1998, Staresincic et al. 2009, Ogi et al. 2010, Overmeer et al. 2011).
Where:
  (PCNA:POLD,POLE), (MonoUb:K164-PCNA:POLK):RPA:RFC:Incised DNA without lesion = complex of (PCNA:POLD,POLE), (MonoUb:K164-PCNA:POLK):RPA:RFC, incised DNA without lesion
  (PCNA:POLD,POLE), (MonoUb:K164-PCNA:POLK):RPA:RFC = complex of RPA heterotrimer, RFC Heteropentamer, (PCNA:POLD,POLE),(MonoUb:K164-PCNA:POLK)
  RPA heterotrimer = complex of RPA2, RPA1, RPA3
  RFC Heteropentamer = complex of RFC3, RFC1, RFC5, RFC2, RFC4
  (PCNA:POLD,POLE),(MonoUb:K164-PCNA:POLK) = any of PCNA:POLD,POLE, MonoUb:K164-PCNA homotrimer:POLK
  PCNA:POLD,POLE = complex of PCNA homotrimer, POLD,POLE
  PCNA homotrimer = complex of 3 PCNA
  POLD,POLE = any of DNA Polymerase delta tetramer, DNA polymerase epsilon
  DNA Polymerase delta tetramer = complex of POLD2, POLD4, POLD3, POLD1
  DNA polymerase epsilon = complex of POLE2, POLE4, POLE, POLE3
  MonoUb:K164-PCNA homotrimer:POLK = complex of MonoUb:K164-PCNA homotrimer, POLK
  MonoUb:K164-PCNA homotrimer = complex of 2 PCNA, MonoUb:K164-PCNA
  MonoUb:K164-PCNA = complex of MonoUb-K164-PCNA, Ubiquitin
  MonoUb-K164-PCNA: with ubiquitinylated lysine at 164
  Ubiquitin = any of RPS27A(1-76), UBA52(1-76), UBB(1-76), UBB(77-152), UBB(153-228), UBC(1-76), UBC(77-152), UBC(153-228), UBC(229-304), UBC(305-380), UBC(381-456), UBC(457-532), UBC(533-608), UBC(609-684)
  dNTP = 2'-deoxyribonucleoside triphosphate
  (PCNA:POLD,POLE), (MonoUb:K164-PCNA:POLK):RPA:RFC:SSB-dsDNA = complex of (PCNA:POLD,POLE), (MonoUb:K164-PCNA:POLK):RPA:RFC, SSB-dsDNA
References, PMID: 9875289, 19279666, 21282463, 20227374
Follows, from another pathway: 3'-incision of DNA by ERCC5 (XPG) in GG-NER (in Dual Incision in GG-NER)
Followed by: step 2

2. Ligation of newly synthesized repair patch to incised DNA in GG-NER
Reaction: (PCNA:POLD,POLE), (MonoUb:K164-PCNA:POLK):RPA:RFC:SSB-dsDNA → (PCNA:POLD,POLE), (MonoUb:K164-PCNA:POLK):RPA:RFC + Double Strand DNA
Takes place in: nucleoplasm
Catalysed by: LIG1,LIG3:XRCC1, DNA ligase activity (EC 6.5.1)
The nucleotide excision repair (NER) is completed when the newly synthesized fragment is ligated to the incised DNA strand, thus closing the single stranded nick (SSB). Two DNA ligases, LIG1 and LIG3, can perform the ligation in global genome NER (GG-NER), as well as in transcription-coupled NER (TC-NER) (Arakawa et al. 2012, Paul-Konietzko et al. 2015).
Where:
  LIG1,LIG3:XRCC1 = any of LIG1, LIG3:XRCC1
  LIG3:XRCC1 = complex of XRCC1, LIG3
References, PMID: 26131740, 22127868

Members (25): LIG1, LIG3, PCNA, POLD1, POLD2, POLD3, POLD4, POLE, POLE2, POLE3, POLE4, POLK, RFC1, RFC2, RFC3, RFC4, RFC5, RPA1, RPA2, RPA3, RPS27A, UBA52, UBB, UBC, XRCC1